Candidate Homo sapiens genes, from OCR of the figure and alias matching: CASP4, CASP12, CASP3, CASP2, CASP10, CASP14, CASP9, ATM, CASP6, CASP8, CASP1, TP53, CASP5, CASP7

Caption: The DNA damage response of human cells with differing p53 status discussed in this article. Ionizing radiation triggers growth arrest through stress-induced premature senescence (SIPS) in p53 wild-type (WT) cells, and the development of giant cells (containing multiple nuclei or a single enlarged nucleus) within cultures of cancer cells lacking wild-type p53 function. In addition, a proportion of p53 WT cells “escapes” from SIPS and gives rise to giant cells. While some giant cells may die through apoptosis, others may undergo complex genome-reduction processes (e.g., depolyploidization and neosis), ultimately giving rise to rapidly-proliferating progeny. The mitotic kinase Aurora B plays an important role in regulating the survival of giant cells. ATM may prevent the propagation of giant cells and their descendants by activating protein phosphatase 1 (PP1) and inhibiting Aurora B kinase activity [,]. Caspase 3 either functions as the executioner caspase in the apoptotic pathway or, paradoxically, promotes cell survival by mediating prostaglandin E2 (PGE2) secretion. DSB, double-strand break; ATM, ataxia telangiectasia mutated.
Paper: The Growing Complexity of Cancer Cell Response to DNA-Damaging Agents: Caspase 3 Mediates Cell Death or Survival?. Razmik Mirzayans, et al. Int J Mol Sci. 2016 May;17(5):708. PMC4881530, F1
Pathway figure: DNA damage response of human cells with differing p53 status discussed in this article
